Data on one enzyme class from the literature (BRENDA) (part 1 of 8)
Reaction: acyl-CoA + sn-glycerol 3-phosphate = CoA + 1-acyl-sn-glycerol 3-phosphate

Weber, S.; Wolter, F.P.; Buck, F.; Frentzen, M. Purification and cDNA sequencing of an oleate-selective acyl-ACP: sn-glycerol-3-phosphate acyltransferase from pea chloroplasts (1991), Plant Mol. Biol., 17, 1067-1076.
Organisms: Pisum sativum
Substrates and products: acyl-CoA + sn-glycerol 3-phosphate -> CoA + 1-acyl-sn-glycerol 3-phosphate; oleoyl-CoA + sn-glycerol 3-phosphate -> CoA + 1-oleoyl-sn-glycerol 3-phosphate (i.e. octadecenoyl-CoA); palmitoyl-CoA + sn-glycerol 3-phosphate -> CoA + 1-palmitoyl-sn-glycerol 3-phosphate
Localisation: chloroplast (soluble)
Source tissue: seedling
Subunits: x * 41000, putative mature enzyme, deduced from nucleotide sequence
Molecular weight: 41000 Da (x * 41000, putative mature enzyme, deduced from nucleotide sequence)
Cloning: cloning of cDNA

Bafor, M.; Stobart, A.K.; Stymne, S. Properties of the glycerol acylating enzymes in microsomal preparations from the developing seeds of safflower (Carthamus tinctorius) and turnip rape (Brassica campestris) and their ability to assemble cocoa-butter type fats (1990), J. Am. Oil Chem. Soc., 67, 217-225.
Organisms: Brassica rapa subsp. oleifera, Carthamus tinctorius
Substrates and products: acyl-CoA + sn-glycerol 3-phosphate -> CoA + 1-acyl-sn-glycerol 3-phosphate (acyl-selectivity) [Brassica rapa subsp. oleifera, Carthamus tinctorius]; erucoyl-CoA + sn-glycerol 3-phosphate -> CoA + 1-erucoyl-sn-glycerol 3-phosphate (poor substrate) [Brassica rapa subsp. oleifera, Carthamus tinctorius]
Localisation: microsome (membrane-bound) [Brassica rapa subsp. oleifera, Carthamus tinctorius]; plasma membrane [Brassica rapa subsp. oleifera, Carthamus tinctorius]
Source tissue: seedling [Brassica rapa subsp. oleifera, Carthamus tinctorius]

Hershenson, S.; Ernst-Fonberg, M.L. Comparison of 1-acylglycerophosphate and glycerophosphate acyltransferases from Euglena microsomes (1984), Int. J. Biochem., 16, 219-223.
Organisms: Euglena sp.
Substrates and products: acyl-CoA + sn-glycerol 3-phosphate -> CoA + 1-acyl-sn-glycerol 3-phosphate; oleoyl-CoA + sn-glycerol 3-phosphate -> CoA + 1-oleoyl-sn-glycerol 3-phosphate; palmitoyl-CoA + sn-glycerol 3-phosphate -> CoA + 1-palmitoyl-sn-glycerol 3-phosphate
Inhibitors (-): N-ethylmaleimide
KM: 0.014 mM for oleoyl-CoA; 0.021 mM for palmitoyl-CoA; 2.9 mM for sn-glycerol 3-phosphate
Localisation: microsome

Bramley, P.M.; Grigor, M.R. Acyl-CoA:sn-glycerol 3-phosphate acetyltransfrase isozymes in rat mammary gland (1982), Biochem. Int., 5, 199-204.
Organisms: Rattus norvegicus
Substrates and products: acyl-CoA + sn-glycerol 3-phosphate -> CoA + 1-acyl-sn-glycerol 3-phosphate; oleoyl-CoA + sn-glycerol 3-phosphate -> CoA + 1-oleoyl-sn-glycerol 3-phosphate; palmitoyl-CoA + sn-glycerol 3-phosphate -> CoA + 1-palmitoyl-sn-glycerol 3-phosphate (i.e. n-hexadecanoyl-CoA, best substrate); palmitoyl-CoA + sn-glycerol 3-phosphate -> CoA + 1-palmitoyl-sn-glycerol 3-phosphate (mitochondrial enzyme, preferred over oleoyl-CoA)
Inhibitors (-): dihydroxyacetone phosphate (microsomal isozyme); N-ethylmaleimide (strong inhibition of microsomal isozyme, mitochondrial enzyme is not inhibited)
Localisation: microsome; mitochondrion
Source tissue: mammary gland (lactating)

Frentzen, M. Comparison of certain properties of membrane bound and solubilized acetyltransferase activities of plant microsomes (1990), Plant Sci., 69, 39-48.
Organisms: Pisum sativum, Spinacia oleracea
Natural substrates and products: acyl-CoA + sn-glycerol 3-phosphate -> CoA + 1-acyl-sn-glycerol 3-phosphate (initial reaction of glycolipid biosynthesis) [Spinacia oleracea, Pisum sativum]
Substrates and products: acyl-CoA + sn-glycerol 3-phosphate -> CoA + 1-acyl-sn-glycerol 3-phosphate [Spinacia oleracea, Pisum sativum]; oleoyl-CoA + sn-glycerol 3-phosphate -> CoA + 1-oleoyl-sn-glycerol 3-phosphate [Spinacia oleracea, Pisum sativum]; palmitoyl-CoA + sn-glycerol 3-phosphate -> CoA + 1-palmitoyl-sn-glycerol 3-phosphate (i.e. n-hexadecanoyl-CoA, best substrate) [Spinacia oleracea]; palmitoyl-CoA + sn-glycerol 3-phosphate -> CoA + 1-palmitoyl-sn-glycerol 3-phosphate (microsomal enzyme, preferred over oleoyl-CoA) [Pisum sativum]
Localisation: microsome (membrane-bound) [Spinacia oleracea, Pisum sativum]
Source tissue: leaf [Spinacia oleracea, Pisum sativum]; seedling [Spinacia oleracea]; seedling (etiolated) [Pisum sativum]
Purification: partial, Tween-80/NaCl-solubilized [Spinacia oleracea, Pisum sativum]

Bell, R.M.; Coleman, R.A. Enzymes of triacylglycerol formation in mammals (1983), The Enzymes, 3rd Ed. (Boyer, P. D. , ed. ), 16, 87-111.
Organisms: Escherichia coli, Rattus norvegicus
Substrates and products: acyl-CoA + sn-glycerol 3-phosphate -> CoA + 1-acyl-sn-glycerol 3-phosphate (saturated acyl-CoAs preferred) [Escherichia coli, Rattus norvegicus]
Activators (+): Polymyxin B (activation of mitochondrial enzyme, inhibition of microsomal enzyme) [Rattus norvegicus]
Inhibitors (-): 5,5'-dithiobis(2-nitro-benzoate) [Escherichia coli]; 5,5'-dithiobis(2-nitro-benzoate) (inhibition of microsomal enzyme, mitochondrial enzyme is not inhibited) [Rattus norvegicus]; acetone (inhibition of microsomal enzyme) [Rattus norvegicus]; iodoacetamide (strong inhibition of microsomal enzyme, mitochondrial enzyme is not inhibited) [Rattus norvegicus]; MgCl2 (inhibition of microsomal enzyme) [Rattus norvegicus]; N-ethylmaleimide [Escherichia coli]; N-ethylmaleimide (strong inhibition of microsomal isozyme, mitochondrial enzyme is not inhibited) [Rattus norvegicus]; Polymyxin B (0.5 mg/ml, approx. 75% inhibition of microsomal enzyme, slight stimulation of mitochondrial enzyme) [Rattus norvegicus]; Triton X-100 [Escherichia coli, Rattus norvegicus]
Localisation: microsome (membrane-bound) [Rattus norvegicus]; mitochondrial membrane (membrane-bound) [Rattus norvegicus]
Source tissue: liver [Rattus norvegicus]; mammary gland (lactating) [Rattus norvegicus]; distribution, overview [Escherichia coli, Rattus norvegicus]
Post-translational modification: side-chain modification (activity of microsomal enzyme is probably regulated by phosphorylation-dephosphorylation) [Rattus norvegicus]
Stability: phospholipids stabilize [Escherichia coli, Rattus norvegicus]
Purification: Triton X-100-solubilized [Escherichia coli]

Frentzen, M.; Heinz, E.; McKeon, T.A.; Stumpf, P.K. Specificities and selectivities of glycerol-3-phosphate acyltransferase and monoacylglycerol-3-phosphate acyltransferase from pea and spinach chloroplasts (1983), Eur. J. Biochem., 129, 629-636.
Organisms: Pisum sativum, Spinacia oleracea
Substrates and products: acyl-CoA + sn-glycerol 3-phosphate -> CoA + 1-acyl-sn-glycerol 3-phosphate (specific for glycerol 3-phosphate) [Spinacia oleracea, Pisum sativum]; acyl-CoA + sn-glycerol 3-phosphate -> CoA + 1-acyl-sn-glycerol 3-phosphate (exclusively acylates glycerol 3-phosphate at the C-1-position) [Spinacia oleracea, Pisum sativum]; acyl-CoA + sn-glycerol 3-phosphate -> CoA + 1-acyl-sn-glycerol 3-phosphate (dihydroxyacetone phosphate is ineffective as acyl-acceptor) [Spinacia oleracea, Pisum sativum]; acyl-[acyl-carrier protein] + sn-glycerol 3-phosphate -> acyl-carrier protein + 1-acyl-sn-glycerol 3-phosphate (specific for glycerol 3-phosphate, ACP-thioesters preferred over CoA-thioester) [Spinacia oleracea, Pisum sativum]; oleoyl-CoA + sn-glycerol 3-phosphate -> CoA + 1-oleoyl-sn-glycerol 3-phosphate [Spinacia oleracea, Pisum sativum]; oleoyl-[acyl-carrier protein] + sn-glycerol 3-phosphate -> acyl-carrier protein + 1-oleoyl-sn-glycerol 3-phosphate (best substrate) [Spinacia oleracea, Pisum sativum]; palmitoyl-[acyl-carrier protein] + sn-glycerol 3-phosphate -> acyl-carrier protein + 1-palmitoyl-sn-glycerol 3-phosphate [Spinacia oleracea, Pisum sativum]; stearoyl-[acyl-carrier protein] + sn-glycerol 3-phosphate -> acyl-carrier protein + 1-stearoyl-sn-glycerol 3-phosphate [Spinacia oleracea, Pisum sativum]
Inhibitors (-): oleate (not oleoyl-CoA) [Pisum sativum, Spinacia oleracea]
KM: 0.0003-0.0007 mM for oleoyl-ACP [Spinacia oleracea, Pisum sativum]; 0.0032 mM for palmitoyl-ACP [Spinacia oleracea]; 0.0033 mM for stearoyl-ACP [Spinacia oleracea]; 0.0056 mM for palmitoyl-ACP [Pisum sativum]; 3-3.2 mM for sn-glycerol 3-phosphate (acyl donors: palmitoyl-ACP or stearoyl-ACP) [Spinacia oleracea]
Specific activity: 0.66 µmol/min/mg [Spinacia oleracea]; 1.74-3.18 µmol/min/mg [Pisum sativum]
Localisation: chloroplast [Spinacia oleracea, Pisum sativum]
Source tissue: leaf [Spinacia oleracea, Pisum sativum]
Storage: -20°C, 50% glycerol, at least 6 months [Spinacia oleracea]

Bertrams, M.; Heinz, E. Positional specificity and fatty acid selectivity of purified sn-glycerol 3-phosphate acyltransferases from chloroplasts (1981), Plant Physiol., 68, 653-657.
Organisms: Pisum sativum, Spinacia oleracea
Substrates and products: acyl-CoA + sn-glycerol 3-phosphate -> CoA + 1-acyl-sn-glycerol 3-phosphate (chloroplastic enzyme has no strict acyl-CoA specificity) [Spinacia oleracea, Pisum sativum]; acyl-CoA + sn-glycerol 3-phosphate -> CoA + 1-acyl-sn-glycerol 3-phosphate (specific for glycerol 3-phosphate) [Spinacia oleracea, Pisum sativum]; acyl-CoA + sn-glycerol 3-phosphate -> CoA + 1-acyl-sn-glycerol 3-phosphate (exclusively acylates glycerol 3-phosphate at the C-1-position) [Spinacia oleracea, Pisum sativum]; acyl-CoA + sn-glycerol 3-phosphate -> CoA + 1-acyl-sn-glycerol 3-phosphate (dihydroxyacetone phosphate is ineffective as acyl-acceptor) [Spinacia oleracea, Pisum sativum]; linolenoyl-CoA + sn-glycerol 3-phosphate -> CoA + 1-linolenoyl-sn-glycerol 3-phosphate [Spinacia oleracea, Pisum sativum]; linoleoyl-CoA + sn-glycerol 3-phosphate -> CoA + 1-linoleoyl-sn-glycerol 3-phosphate [Spinacia oleracea, Pisum sativum]; oleoyl-CoA + sn-glycerol 3-phosphate -> CoA + 1-oleoyl-sn-glycerol 3-phosphate (preferred substrate) [Pisum sativum]; oleoyl-CoA + sn-glycerol 3-phosphate -> CoA + 1-oleoyl-sn-glycerol 3-phosphate (preferred in an equimolar mixture of palmitoyl-CoA, stearoyl-CoA and oleoyl-CoA) [Spinacia oleracea, Pisum sativum]; palmitoleoyl-CoA + sn-glycerol 3-phosphate -> CoA + 1-palmitoleoyl-sn-glycerol 3-phosphate [Spinacia oleracea, Pisum sativum]; palmitoyl-CoA + sn-glycerol 3-phosphate -> CoA + 1-palmitoyl-sn-glycerol 3-phosphate [Spinacia oleracea, Pisum sativum]; stearoyl-CoA + sn-glycerol 3-phosphate -> CoA + 1-stearoyl-sn-glycerol 3-phosphate [Spinacia oleracea, Pisum sativum]
Cofactors: acyl-CoA (activation, above 0.02 mM, in the presence of bovine serum albumin) [Pisum sativum]
Metals and ions: not activated by divalent ions [Pisum sativum]
Activators (+): (3-Morpholino)propanesulfonic acid-NaOH (i.e. MOPS-NaOH, activation, up to 30 mM) [Pisum sativum]
KM: 0.7 mM for sn-glycerol 3-phosphate (isoforms 1 and 2) [Pisum sativum]
Specific activity: 0.015 µmol/min/mg [Spinacia oleracea]; 1.74 µmol/min/mg (isoform 1) [Pisum sativum]; 3.2 µmol/min/mg (isoform 2) [Pisum sativum]
Localisation: chloroplast (soluble) [Spinacia oleracea, Pisum sativum]
Source tissue: leaf [Spinacia oleracea, Pisum sativum]
Molecular weight: 42000 Da (2 soluble chloroplast isoforms, gel filtration) [Pisum sativum]
pH optimum: 6.6 (2 isoforms) [Pisum sativum]; 7.4 (isoforms 1 and 2) [Pisum sativum]
Storage: -20°C, 50% w/v glycerol, 3 years, no loss of activity [Pisum sativum]
Purification: 2 isoforms of different pI-values [Pisum sativum]

Frentzen, M.; Neuburger, M.; Joyard, J.; Douce, R. Intraorganelle localization and substrate specificities of the mitochondrial acyl-CoA: sn-glycerol-3-phosphate O-acyltransferase and acyl-CoA: 1-acyl-sn-glycerol-3-phosphate O-acyltransferase from potato tubers and pea leaves (1990), Eur. J. Biochem., 187, 395-402.
Organisms: Pisum sativum, Solanum tuberosum
Substrates and products: acyl-CoA + sn-glycerol 3-phosphate -> CoA + 1-acyl-sn-glycerol 3-phosphate (specific for glycerol 3-phosphate) [Pisum sativum, Solanum tuberosum]; acyl-CoA + sn-glycerol 3-phosphate -> CoA + 1-acyl-sn-glycerol 3-phosphate (exclusively acylates glycerol 3-phosphate at the C-1-position) [Pisum sativum, Solanum tuberosum]; acyl-CoA + sn-glycerol 3-phosphate -> CoA + 1-acyl-sn-glycerol 3-phosphate (dihydroxyacetone phosphate is ineffective as acyl-acceptor) [Pisum sativum, Solanum tuberosum]; acyl-CoA + sn-glycerol 3-phosphate -> CoA + 1-acyl-sn-glycerol 3-phosphate (saturated acyl-CoAs preferred) [Pisum sativum]; linoleoyl-CoA + sn-glycerol 3-phosphate -> CoA + 1-linoleoyl-sn-glycerol 3-phosphate [Pisum sativum, Solanum tuberosum]; oleoyl-CoA + sn-glycerol 3-phosphate -> CoA + 1-oleoyl-sn-glycerol 3-phosphate [Pisum sativum, Solanum tuberosum]; palmitoyl-CoA + sn-glycerol 3-phosphate -> CoA + 1-palmitoyl-sn-glycerol 3-phosphate [Pisum sativum, Solanum tuberosum]
Metals and ions: not activated by EDTA or EGTA up to 10 mM [Solanum tuberosum]
Localisation: mitochondrial intermembrane space [Pisum sativum]; mitochondrial outer membrane (cytosolic side of outer-membrane) [Solanum tuberosum]; mitochondrion (intermembrane space) [Pisum sativum]
Source tissue: leaf [Pisum sativum]; tuber [Solanum tuberosum]
pH optimum: 7.5 [Solanum tuberosum]
Storage: -20°C, 50% v/v glycerol, soluble enzyme at least 2 weeks [Pisum sativum, Solanum tuberosum]

Grobovsky, L.V.; Hershenson, S.; Ernst-Fonberg, M.L. Isolation of sn-glycerol-3-phosphate acyltransferase from achloroplastic Euglena (1979), FEBS Lett., 102, 261-264.
Organisms: Euglena gracilis
Substrates and products: acyl-CoA + sn-glycerol 3-phosphate -> CoA + 1-acyl-sn-glycerol 3-phosphate; palmitoyl-CoA + sn-glycerol 3-phosphate -> CoA + 1-palmitoyl-sn-glycerol 3-phosphate
Localisation: microsome; mitochondrion
Source tissue: leaf
Purification: Triton X-100-solubilized

Fritz, P.K.; Kauffman, J.M.; Robertson, C.A.; Wilson, M.R. Cocoa butter biosynthesis. Purification and characterization of a soluble sn-glycerol-3-phosphate acyltransferase from cocoa seeds (1986), J. Biol. Chem., 261, 194-199.
Organisms: Theobroma cacao
Natural substrates and products: acyl-CoA + sn-glycerol 3-phosphate -> CoA + 1-acyl-sn-glycerol 3-phosphate (initial reaction of cocoa butter biosynthesis)
Substrates and products: acyl-CoA + sn-glycerol 3-phosphate -> CoA + 1-acyl-sn-glycerol 3-phosphate (exclusively acylates glycerol 3-phosphate at the C-1-position); palmitoyl-CoA + sn-glycerol 3-phosphate -> CoA + 1-palmitoyl-sn-glycerol 3-phosphate; stearoyl-CoA + sn-glycerol 3-phosphate -> CoA + 1-stearoyl-sn-glycerol 3-phosphate
Inhibitors (-): Antibodies to cocoa seed enzyme (raised in rabbit)
KM: 0.004 mM for stearoyl-CoA; 4.2 mM for sn-glycerol 3-phosphate
Specific activity: 0.69 µmol/min/mg
Localisation: cytoplasm
Source tissue: cotyledon; seed
Subunits: decamer (10 * 20000, SDS-PAGE)
Molecular weight: 20000 Da (10 * 20000, SDS-PAGE); 200000 Da (gel filtration)
Purification: ammonium sulfate, DEAE-cellulose, Sephacryl S-300

Douady, D.; Dubacq, J.P. Purification of acyl-CoA: glycerol-3-phosphate acyltransferas from pea leaves (1987), Biochim. Biophys. Acta, 921, 615-619.
Organisms: Pisum sativum
Substrates and products: acyl-CoA + sn-glycerol 3-phosphate -> CoA + 1-acyl-sn-glycerol 3-phosphate; oleoyl-CoA + sn-glycerol 3-phosphate -> CoA + 1-oleoyl-sn-glycerol 3-phosphate (preferred substrate); oleoyl-[acyl-carrier protein] + sn-glycerol 3-phosphate -> acyl-carrier protein + 1-oleoyl-sn-glycerol 3-phosphate (best substrate); palmitoyl-[acyl-carrier protein] + sn-glycerol 3-phosphate -> acyl-carrier protein + 1-palmitoyl-sn-glycerol 3-phosphate
Inhibitors (-): NaCl (100 mM, 30% inhibition); oleate
KM: 0.011 mM for oleoyl-CoA; 0.033 mM for sn-glycerol 3-phosphate
Specific activity: 0.0125 µmol/min/mg
Source tissue: leaf
Subunits: x * 40500, SDS-PAGE
Molecular weight: 40500 Da (x * 40500, SDS-PAGE)
pH optimum: 6.6 (pI: 6.6)
Storage: -20°C, 50% glycerol, at least 3 weeks, no loss of activity; 4°C, 3 weeks, complete loss of activity
Purification: ammonium sulfate, Sephadex G-100, DEAE-Trisacryl, Mono Q

Zaror-Behrens, G.; Kako, K.J. Positional and fatty acid specificity of monoacyl- and diacylglycerol 3-phosphate formation by rabbit heart microsomes (1976), Biochim. Biophys. Acta, 441, 1-13.
Organisms: Oryctolagus cuniculus
Substrates and products: acyl-CoA + sn-glycerol 3-phosphate -> CoA + 1-acyl-sn-glycerol 3-phosphate (saturated and unsaturated acyl-CoAs are substrates); acyl-CoA + sn-glycerol 3-phosphate -> CoA + 1-acyl-sn-glycerol 3-phosphate (exclusively acylates glycerol 3-phosphate at the C-1-position); erucoyl-CoA + sn-glycerol 3-phosphate -> CoA + 1-erucoyl-sn-glycerol 3-phosphate; linoleoyl-CoA + sn-glycerol 3-phosphate -> CoA + 1-linoleoyl-sn-glycerol 3-phosphate; oleoyl-CoA + sn-glycerol 3-phosphate -> CoA + 1-oleoyl-sn-glycerol 3-phosphate; palmitoyl-CoA + sn-glycerol 3-phosphate -> CoA + 1-palmitoyl-sn-glycerol 3-phosphate; stearoyl-CoA + sn-glycerol 3-phosphate -> CoA + 1-stearoyl-sn-glycerol 3-phosphate
Localisation: microsome
Source tissue: heart

Hendry, A.T.; Possmayer, F. Pulmonary phospholipid biosynthesis. Properties of a stable microsomal glycerophosphate acyltransferase preparation from rabbit lung (1974), Biochim. Biophys. Acta, 369, 156-172.
Organisms: Oryctolagus cuniculus
Substrates and products: acyl-CoA + sn-glycerol 3-phosphate -> CoA + 1-acyl-sn-glycerol 3-phosphate (pulmonary enzyme acetylates C-1 and C-2-position)
Activators (+): KF (stimulation of activity in microsomal preparation)
KM: 0.1 mM for sn-glycerol 3-phosphate (assay with microsomal preparation)
Localisation: microsome; mitochondrion; subcellular distribution
Source tissue: lung
pH optimum: 7.4 (broad optimum)

Kume, K.; Shimizu, T.; Seyama, Y. Characterization of sn-glycerol 3-phosphate acyltransferase from guinea pig harderian gland microsomes (1987), J. Biochem., 101, 653-660.
Organisms: Cavia porcellus
Substrates and products: acyl-CoA + sn-glycerol 3-phosphate -> CoA + 1-acyl-sn-glycerol 3-phosphate; arachidonoyl-CoA + sn-glycerol 3-phosphate -> CoA + 1-arachidonoyl-sn-glycerol 3-phosphate (20% of the reaction rate with palmitoyl-CoA); linoleoyl-CoA + sn-glycerol 3-phosphate -> CoA + 1-linoleoyl-sn-glycerol 3-phosphate (40% of the reaction rate with palmitoyl-CoA); linoleoyl-CoA + sn-glycerol 3-phosphate -> CoA + 1-linoleoyl-sn-glycerol 3-phosphate (no substrate for DTNB-resistant isozyme); oleoyl-CoA + sn-glycerol 3-phosphate -> CoA + 1-oleoyl-sn-glycerol 3-phosphate (50% of the reaction rate with palmitoyl-CoA); palmitoyl-CoA + sn-glycerol 3-phosphate -> CoA + 1-palmitoyl-sn-glycerol 3-phosphate (i.e. n-hexadecanoyl-CoA, best substrate); stearoyl-CoA + sn-glycerol 3-phosphate -> CoA + 1-stearoyl-sn-glycerol 3-phosphate (i.e. n-octadecanoyl-CoA, 30% of the reaction rate with palmitoyl-CoA)
Activators (+): bovine serum albumin (alleviates detergent effect of palmitoyl-CoA)
Inhibitors (-): 2-mercaptoethanol; 5,5'-dithiobis(2-nitro-benzoate) (1 mM, 20-30% inhibition of activity on palmitoyl-CoA, complete inhibition of activity on other acyl-CoAs); dihydroxyacetone phosphate (palmitoyl-CoA-specific isozyme); dithiothreitol (palmitoyl-CoA-specific isozyme); N-ethylmaleimide; p-chloromercuribenzoate; palmitoyl-CoA (bovine serum albumin attenuates); Triton X-100
KM: 0.5 mM for sn-glycerol 3-phosphate (assay with microsomal preparation)
Localisation: microsome; mitochondrion (DTNB-resistant isozyme)
Source tissue: harderian gland

Haldar, D.; Vancura, A. Glycerophosphate acyltransferase from liver (1992), Methods Enzymol., 209, 64-72.
Organisms: Rattus norvegicus
Natural substrates and products: acyl-CoA + sn-glycerol 3-phosphate -> CoA + 1-acyl-sn-glycerol 3-phosphate (initial reaction of phosphoglycerol biosynthesis)
Substrates and products: acyl-CoA + sn-glycerol 3-phosphate -> CoA + 1-acyl-sn-glycerol 3-phosphate (saturated acyl-CoAs preferred); palmitoyl-CoA + sn-glycerol 3-phosphate -> CoA + 1-palmitoyl-sn-glycerol 3-phosphate
Metals and ions: Ca2+ (activation of microsomal and mitochondrial enzyme); Mg2+
Activators (+): acetone (activation of mitochondrial enzyme, inhibition of microsomal enzyme); asolectin (i.e. crude mixture of soybean phospholipids, activation of mitochondrial enzyme); Non-site-specific proteases (activation, e.g. proteinase K, subtilisin, not chymotrypsin, trypsin, mitochondrial enzyme, degree of inhibition increases with decreasing ionic strength); phosphatidylcholine (i.e. lecithin, activation of mitochondrial enzyme); phosphatidylethanolamine (activation of microsomal enzyme); phosphatidylserine (activation of mitochondrial enzyme); Polymyxin B (activation of mitochondrial enzyme, inhibition of microsomal enzyme); Proteases (activation, microsomal enzyme)
Inhibitors (-): cardiolipin (inhibition of mitochondrial enzyme); diacylglycerophosphate (i.e. phosphatidic acid, inhibition of mitochondrial enzyme); iodoacetamide; Monoacylglycerophosphate (i.e. lysophosphatidic acid, inhibition of mitochondrial enzyme); liver microsomal enzyme is inhibited by all proteases; liver mitochondrial enzyme, not inhibited by trypsin and chymotrypsin; N-ethylmaleimide (strong inhibition of microsomal isozyme, mitochondrial enzyme is not inhibited); phosphatidylinositol (inhibition of microsomal enzyme); phosphatidylserine (inhibition of microsomal enzyme)
KM: 0.1-0.2 mM for sn-glycerol 3-phosphate (microsomal enzyme); 1 mM for sn-glycerol 3-phosphate (mitochondrial enzyme)
Specific activity: 0.021 µmol/min/mg (mitochondrial enzyme)
Localisation: microsome; mitochondrial outer membrane (spans transverse plane of outer membrane); mitochondrion
Source tissue: liver
Subunits: monomer (1 * 80000-85000, mitochondrial enzyme, SDS-PAGE)
Molecular weight: 60000-85000 Da (mitochondrial enzyme, gel filtration)
pH optimum: 6.6-9 (both microsomal and mitochondrial enzymes exhibit a broad optimum)
Stability: bovine serum albumin stabilizes; phospholipids stabilize
Purification: microsomal enzyme, Sepharose 2B, sucrose gradient, partial purification; mitochondrial enzyme, Sepharose Q, BioGel HAT, octyl-Sepharose CL-4B, partial purification

Yamashita, S.; Numa, S. Partial purification and properties of glycerophosphate acyltransferase from rat liver. Formation of 1-acylglycerol 3-phosphate from sn-glycerol 3-phosphate and palmityl coenzyme A (1972), Eur. J. Biochem., 31, 565-573.
Organisms: Rattus norvegicus, Rattus norvegicus Wistar
Substrates and products: acyl-CoA + sn-glycerol 3-phosphate -> CoA + 1-acyl-sn-glycerol 3-phosphate (exclusively acylates glycerol 3-phosphate at the C-1-position) [Rattus norvegicus, Rattus norvegicus Wistar]; arachidonoyl-CoA + sn-glycerol 3-phosphate -> CoA + 1-arachidonoyl-sn-glycerol 3-phosphate (poor substrate) [Rattus norvegicus]; linoleoyl-CoA + sn-glycerol 3-phosphate -> CoA + 1-linoleoyl-sn-glycerol 3-phosphate (poor substrate) [Rattus norvegicus]; oleoyl-CoA + sn-glycerol 3-phosphate -> CoA + 1-oleoyl-sn-glycerol 3-phosphate (poor substrate) [Rattus norvegicus, Rattus norvegicus Wistar]; palmitoyl-CoA + sn-glycerol 3-phosphate -> CoA + 1-palmitoyl-sn-glycerol 3-phosphate (i.e. n-hexadecanoyl-CoA, best substrate) [Rattus norvegicus, Rattus norvegicus Wistar]; palmitoyl-CoA + sn-glycerol 3-phosphate -> CoA + 1-palmitoyl-sn-glycerol 3-phosphate (best acyl donor) [Rattus norvegicus, Rattus norvegicus Wistar]; stearoyl-CoA + sn-glycerol 3-phosphate -> CoA + 1-stearoyl-sn-glycerol 3-phosphate [Rattus norvegicus, Rattus norvegicus Wistar]
Metals and ions: Ca2+ (requirement) [Rattus norvegicus]; Co2+ (activation, can replace Ca2+ to some extent) [Rattus norvegicus]; Mn2+ (activation, can replace Ca2+ to some extent) [Rattus norvegicus]
Activators (+): Phospholipids [Rattus norvegicus]
Inhibitors (-): Ca2+ (higher concentration, small amounts of phospholipids protect) [Rattus norvegicus]; Cd2+ [Rattus norvegicus]; phosphatidylinositol (inhibition of microsomal enzyme) [Rattus norvegicus]; phosphatidylserine (inhibition of microsomal enzyme) [Rattus norvegicus]; Zn2+ [Rattus norvegicus]
KM: 0.2 mM for sn-glycerol 3-phosphate [Rattus norvegicus]
Specific activity: 0.0022 µmol/min/mg [Rattus norvegicus]
Localisation: microsome [Rattus norvegicus]
Source tissue: liver [Rattus norvegicus]
pH optimum: 6.6-9 (both microsomal and mitochondrial enzymes exhibit a broad optimum) [Rattus norvegicus]

Bates, E.J.; Saggerson, E.D. A study of the glycerol phosphate acyltransferase and dihydroxyacetone phosphate acyltransferase activities in rat liver mitochondrial and microsomal fractions. Relative distribution in parenchymal and non-parenchymal cells, effects of N-ethylmaleimide, palmitoyl-coenzyme A concentration, starvation, adrenalectomy and anti-insulin serum treatment (1979), Biochem. J., 182, 751-762.
Organisms: Rattus norvegicus, Rattus norvegicus Sprague-Dawley
Substrates and products: palmitoyl-CoA + sn-glycerol 3-phosphate -> CoA + 1-palmitoyl-sn-glycerol 3-phosphate [Rattus norvegicus, Rattus norvegicus Sprague-Dawley]
Inhibitors (-): mitochondrial enzyme, not inhibited by N-ethylmaleimide [Rattus norvegicus]; N-ethylmaleimide (0.5-10 mM, 80-90% inhibition of microsomal acyltransferase, mitochondrial acyltransferase is not inhibited) [Rattus norvegicus]; palmitoyl-CoA (microsomal enzyme, above 0.1 mM) [Rattus norvegicus]
Localisation: microsome [Rattus norvegicus]; mitochondrion [Rattus norvegicus]
Source tissue: liver [Rattus norvegicus]

Monroy, G.; Chroboczek Kelker, H.; Pullman, M.E. Partial purification and properties of an acyl coenzyme A:sn-glycerol 3-phosphate acyltransferase from rat liver mitochondria (1973), J. Biol. Chem., 248, 2845-2852.
Organisms: Rattus norvegicus
Substrates and products: acyl-CoA + sn-glycerol 3-phosphate -> CoA + 1-acyl-sn-glycerol 3-phosphate (exclusively acylates glycerol 3-phosphate at the C-1-position); acyl-CoA + sn-glycerol 3-phosphate -> CoA + 1-acyl-sn-glycerol 3-phosphate (no acyl-donors are hexanoyl-CoA, octanoyl-CoA); linoleoyl-CoA + sn-glycerol 3-phosphate -> CoA + 1-linoleoyl-sn-glycerol 3-phosphate (2% of activity with palmitoyl-CoA); myristoyl-CoA + sn-glycerol 3-phosphate -> CoA + 1-myristoyl-sn-glycerol 3-phosphate (i.e. tetradecanoyl-CoA); n-decanoyl-CoA + sn-glycerol 3-phosphate -> CoA + 1-n-decanoyl-sn-glycerol 3-phosphate; oleoyl-CoA + sn-glycerol 3-phosphate -> CoA + 1-oleoyl-sn-glycerol 3-phosphate (7% of activity with palmitoyl-CoA); palmitoyl-CoA + sn-glycerol 3-phosphate -> CoA + 1-palmitoyl-sn-glycerol 3-phosphate; stearoyl-CoA + sn-glycerol 3-phosphate -> CoA + 1-stearoyl-sn-glycerol 3-phosphate (poor substrate)
Metals and ions: Ca2+ (activation of microsomal and mitochondrial enzyme); Co2+; Mg2+; Mn2+
Activators (+): asolectin (i.e. crude mixture of soybean phospholipids, activation of mitochondrial enzyme); bovine serum albumin; phosphatidylcholine; phosphatidylserine (activation of mitochondrial enzyme); Phospholipids
Inhibitors (-): 1-palmitoyl-sn-glycerol 3-phosphate; cardiolipin; cholate; diacylglycerophosphate; Monoacylglycerophosphate
Specific activity: 0.0138 µmol/min/mg
Localisation: mitochondrial membrane (membrane-bound)
Source tissue: liver
Post-translational modification: lipoprotein
Stability: asolectin stabilizes cholate-containing preparations; bovine serum albumin stabilizes; cholate inactivates during storage; repeated freezing and thawing inactivates
Storage: -70°C, 2 months after the removal of cholate; -70°C, 35% loss of activity after 2 days
Purification: mitochondrial enzyme, cholate, ammonium sulfate, partial purification

Carroll, M.A.; Morris, P.E.; Grosjean, C.D.; Anzalone, T.; Haldar, D. Further distinguishing properties of mitochondrial and microsomal glycerophosphate acyltransferase and the transmembrane location of the mitochondrial enzyme (1982), Arch. Biochem. Biophys., 214, 17-25.
Organisms: Rattus norvegicus, Rattus norvegicus Sprague-Dawley
Substrates and products: oleoyl-CoA + sn-glycerol 3-phosphate -> CoA + 1-oleoyl-sn-glycerol 3-phosphate [Rattus norvegicus, Rattus norvegicus Sprague-Dawley]; palmitoyl-CoA + sn-glycerol 3-phosphate -> CoA + 1-palmitoyl-sn-glycerol 3-phosphate [Rattus norvegicus, Rattus norvegicus Sprague-Dawley]
Activators (+): Polymyxin B (activation of mitochondrial enzyme, inhibition of microsomal enzyme) [Rattus norvegicus]
Inhibitors (-): Bromelain (strong inhibition of microsomal enzyme) [Rattus norvegicus]; deoxycholate [Rattus norvegicus]; mitochondrial enzyme, not inhibited by bromelain, papain, pronase and trypsin [Rattus norvegicus]; papain (strong inhibition of microsomal enzyme) [Rattus norvegicus]; Polymyxin B (0.5 mg/ml, approx. 75% inhibition of microsomal enzyme, slight stimulation of mitochondrial enzyme) [Rattus norvegicus]; Pronase (strong inhibition of microsomal enzyme) [Rattus norvegicus]; Triton X-100 [Rattus norvegicus]; Trypsin (0.04 mg/ml, approx. 80% inhibition of microsomal enzyme within 3 min at 37°C, inhibition of the mitochondrial enzyme only in the presence of 0.05% deoxycholate or 0.1% Triton X-100) [Rattus norvegicus]
Localisation: microsome [Rattus norvegicus]; mitochondrion [Rattus norvegicus]
Source tissue: brain [Rattus norvegicus]; liver [Rattus norvegicus]
Storage: 4-6°C, microsomal enzyme, t1/2: 4 h [Rattus norvegicus]; 4-6°C, mitochondrial enzyme, 4 h, no loss of activity [Rattus norvegicus]

Enzyme: EC 2.3.1.15: glycerol-3-phosphate 1-O-acyltransferase.
Class: Transferases > Acyltransferases > Transferring groups other than aminoacyl groups
Synonyms: 1-acyl-sn-glycerol-3-phosphate acyltransferase, 3-glycerophosphate acyltransferase, ACP:sn-glycerol-3-phosphate acyltransferase, acyl-CoA:glycerol-3-phosphate acyltransferase 1, acyl-[acyl carrier protein]:sn-1-glycerol-3-phosphate acyltransferase, acyltransferase, glycerol phosphate, Ad-GPAT1, AGPAT, AGPAT6, AGPAT8, AGPAT9, alpha-glycerophosphate acyltransferase, chloroplast glycerol-3-phosphate acyltransferase, ER-associated GPAT, GAT, Gat1, GAT1p, GAT2p, glycerol 3-phosphate acyltransferase, glycerol phosphate acyltransferase, glycerol phosphate transacylase, glycerol-3-P acyltransferase 1, glycerol-3-phosphate acyltransferase, glycerol-3-phosphate acyltransferase 1, glycerol-3-phosphate acyltransferase 2, glycerol-3-phosphate acyltransferase 3, glycerol-3-phosphate acyltransferase 4, glycerol-3-phosphate acyltransferase-1, glycerol-3-phosphate acyltransferase-like protein 1, glycerol-3-phosphate O-acyltransferase, glycerol-3-phosphate-1 acyltransferase, glycerol-sn-3-phosphate acyltransferase 1, glycerophosphate acyltransferase, glycerophosphate transacylase, GPAM, GPAT, GPAT-1, GPAT-4, GPAT-9, GPAT1, GPAT2, GPAT3, GPAT4, GPAT6, GPAT8, GPAT9, Gpt2, LeGPAT, LPAAT-theta, LPAAT-zeta, More, mtGPAT, mtGPAT1, mtGPAT2, PlsB, PlsY, PlsY1, Sn-glycerol 3-phosphate acyltransferase, sn-glycerol-3-phosphate acyltransferase, xGPAT1, xGPAT1-v1, xGPAT1-v2
BRENDA pathways: CDP-diacylglycerol biosynthesis
KEGG pathways: Biosynthesis of secondary metabolites; Glycerolipid metabolism; Glycerophospholipid metabolism
MetaCyc pathways: CDP-diacylglycerol biosynthesis I; CDP-diacylglycerol biosynthesis II; anandamide biosynthesis I; anandamide biosynthesis II; diacylglycerol and triacylglycerol biosynthesis; oleate biosynthesis III (cyanobacteria); palmitoyl ethanolamide biosynthesis; phosphatidate biosynthesis (yeast); stigma estolide biosynthesis
Bafor 1990, Protein: turnip rape, var. Bele [Brassica rapa subsp. oleifera]; safflower, var. Gila [Carthamus tinctorius]
Bramley 1982, Protein: female
Frentzen 1990a, Protein: pea, var. kleine Rheinländerin [Pisum sativum]; spinach, var. Subito [Spinacia oleracea]
Frentzen 1983, Protein: pea, var. kleine Rheinländerin [Pisum sativum]; var. Mona Lisa [Spinacia oleracea]
Bertrams 1981, Protein: pea, var. kleine Rheinländerin [Pisum sativum]; var. Vital [Spinacia oleracea]
Frentzen 1990b, Protein: potato [Solanum tuberosum]
Grobovsky 1979, Protein: var. bacillaris, achloroplastic mutant
Fritz 1986, Protein: cocoa
Douady 1987, Protein: petit Provençal
Kume 1987, Protein: Hartley strain, female
Yamashita 1972, Protein: Wistar strain [Rattus norvegicus, Rattus norvegicus Wistar]
Bates 1979, Protein: Sprague-Dawley strain [Rattus norvegicus, Rattus norvegicus Sprague-Dawley]
Carroll 1982, Protein: male; Sprague-Dawley strain [Rattus norvegicus]; Sprague-Dawley strain [Rattus norvegicus Sprague-Dawley]